# EAF5-7-3 nucleosome disassembly/reassembly complex
Organism: Saccharomyces cerevisiae S288C
Complex Portal accession: CPX-3184
Also called: Nucleosome dissasembly/reassembly complex; Trimer Independent of NuA4 for transcription Interactions with Nucleosomes complex; TINTIN complex

Plays a role in co-transcriptional RNA processing and maturation by associating with the coding region of transcriptionally active genes and affecting RNA polymerase II processivity. Promote the disruption, and subsequent reassembly, of nucleosomes. Also exists as a component of the NuA4 histone acetyltransferase complex (CPX-3155) which is involved in transcriptional activation of selected genes principally by acetylation of nucleosomal histone H4 and H2A.

Properties: The EAF7 subunit bridges EAF5 with EAF3, a H3K36me3‐binding chromodomain protein, and the complex is anchored to NuA4 complex (CPX-3155) through EAF5.

Gene Ontology: positive regulation of transcription elongation from RNA polymerase II promoter (GO:0032968); nucleosome disassembly (GO:0006337); nucleus (GO:0005634); nucleosome disassembly/reassembly complex (GO:1990453); DNA replication-dependent chromatin assembly (GO:0006335)

Components:
EAF5 (Chromatin modification-related protein EAF5, UniProt P39995)
EAF7 (Chromatin modification-related protein EAF7, UniProt P53911)
EAF3 (Chromatin modification-related protein EAF3, UniProt Q12432)

Evidence: physical interaction evidence used in manual assertion (ECO:0000353); intact:EBI-9639515
References: PMID 25775193, PMID 24843044